An example pathway for the induction of the ubiquitin proteasome pathway
Cancer cachexia: impact, mechanisms and emerging treatments. Vanessa C. Vaughan, et al. J Cachexia Sarcopenia Muscle. 2013 Jun;4(2):95-109. PMC3684701, Fig. 1

An example pathway for the induction of the ubiquitin proteasome pathway. Tumour factors and pro-inflammatory mediators initiate a complex signalling cascade that eventuates in increased skeletal muscle catabolism. PL phospholipids, AA arachidonic acid. Adapted from []
